Estrogen-dependent gene expression (part 2 of 2)

Organism: Homo sapiens
Source: Reactome R-HSA-9018519

Parent pathway: ESR-mediated signaling

Steps, following the curated links (steps without a link are placed after those that make their inputs), 66 in all:

Reaction 42: Binding of AP1 transcriptional activator complexes to CCND1 promoter
Although there is not a classical estrogen response element (ERE) in the proximal CCND1 promoter, estrogen-responsive transcription is mediated through recruitment of hormone-bound ESR1 by other DNA-binding proteins (reviewed in Guo et al, 2011; Klein and Assoian, 2008). A heterodimer of JUN:FOS binds to an estrogen-responsive G1 element (ERGE) between nucleotides -948 and -925 and is responsible for recruitment of ESR1 and estrogen to this site. OCT1 may facilitate this binding by displacing a YY1:HDAC1 repressive complex that occupies an adjacent site in unstimulated cells (Albanese et al, 1995; Cicatiello et al, 2004; Shen et al, 2007). Binding of ATF2:JUN heterodimers to a cyclic AMP response element (CRE) located 52 nucleotides upstream of the transcriptional start site may also contribute to estrogen-responsive signaling (Sabbah et al, 1999; Castro-Rivera at al, 2001). An ERE has been identified in an enhancer element downstream of the CCND1 gene (enh2). This enhancer binds to FOXA1, and also mediates recruitment of the histone acetyltransferase p300 to the CCND1 promoter (Eeckhoute et al, 2006).
Although FOXA1 and GATA3 were initially characterized as 'pioneer' transcription factors that bind to closed chromatin conformations and prime recruitment of sequence-specific DNA binding factors, more recent studies have questioned the order of recruitment of the estrogen receptors, FOXA1 and GATA3 to estrogen-responsive targets (Swinstead et al, 2016).
Equation: POU2F1 + ESTG:ESR1 dimer:JUN:FOS + ESTG:ESR1 dimer:ATF2:JUN + CCND1 gene:H3K4me2 nucleosome:FOXA1:GATA3 + EP300 => CCND1 gene:H3K4me2 nucleosome:FOXA1:GATA3:ESTG:ESR1 dimer:JUN:ATF2:POUF21:ESTG:ESR1 dimer:JUN:FOS
Takes place in: nucleoplasm
Where:
  ESTG:ESR1 dimer:JUN:FOS = complex of ESR1 dimer:ESTG, FOS:JUN
  ESR1 dimer:ESTG = complex of ESR1 homodimer, 2 ESTG
  ESR1 homodimer = complex of 2 ESR1
  ESTG = estrogen
  FOS:JUN = complex of JUN, FOS
  ESTG:ESR1 dimer:ATF2:JUN = complex of p-2S-cJUN:p-2T-ATF2, ESR1 dimer:ESTG
  p-2S-cJUN:p-2T-ATF2 = complex of p-S63,S73-JUN, p-T69,T71-ATF2
  p-S63,S73-JUN: with O-phospho-L-serine at 63, O-phospho-L-serine at 73
  p-T69,T71-ATF2: with O-phospho-L-threonine at 71, O-phospho-L-threonine at 69
  CCND1 gene:H3K4me2 nucleosome:FOXA1:GATA3 = complex of FOXA1, CCND1 gene, Nucleosome with H3K4me2, GATA3
  Nucleosome with H3K4me2 = complex of 2 HIST1H4 (H4C1), 2 Histone H3 (H3K4me2), 2 Histone H2B, 2 Histone H2A
  Histone H3 (H3K4me2) = any of Me2K5-H3F3A (H3-3A), Me2K5-HIST1H3A (H3C1), Me2K5-HIST2H3A (H3C15)
  Me2K5-H3F3A (H3-3A): with N6,N6-dimethyl-L-lysine at 5
  Me2K5-HIST1H3A (H3C1): with N6,N6-dimethyl-L-lysine at 5
  Me2K5-HIST2H3A (H3C15): with N6,N6-dimethyl-L-lysine at 5
  Histone H2B = any of HIST1H2BK, HIST3H2BB, HIST1H2BA (H2BC1), HIST1H2BC (H2BC4), HIST1H2BD (H2BC5), HIST1H2BL, HIST1H2BN, HIST1H2BM, HIST1H2BB (H2BC3), HIST1H2BH (H2BC9), HIST1H2BO, HIST2H2BE, HIST1H2BJ, H2BFS (H2BC12L)
  Histone H2A = any of Histone H2A-Bbd (H2AB1), HIST1H2AB (H2AC4), HIST1H2AJ, HIST1H2AD (H2AC7), HIST1H2AC (H2AC6), HIST2H2AA3, HIST2H2AC, H2AFJ (H2AJ), H2AFV (H2AZ2), H2AFX (H2AX)
  CCND1 gene:H3K4me2 nucleosome:FOXA1:GATA3:ESTG:ESR1 dimer:JUN:ATF2:POUF21:ESTG:ESR1 dimer:JUN:FOS = complex of POU2F1, ESTG:ESR1 dimer:JUN:FOS, ESTG:ESR1 dimer:ATF2:JUN, CCND1 gene:H3K4me2 nucleosome:FOXA1:GATA3, EP300
References, PMID: 17637753, 27062924, 7559524, 22704330, 19020303, 10500157, 11410592, 16980581, 15282324, 22056668
Follows, from another pathway: ESR dimerizes (in ESR-mediated signaling)
Leads to: step 43

Reaction 43: Estrogen-responsive CCND1 gene expression
The proliferative effects of estrogen stimulation arise in part through the estrogen-dependent activation of key cell cycle regulators such as Cyclin D1, encoded by the CCND1 gene. Although there is not a classical estrogen response element (ERE) in the proximal CCND1 promoter, estrogen-responsive transcription is mediated through recruitment of hormone-bound ESR1 by other DNA-binding proteins (reviewed in Guo et al, 2011; Klein and Assoian, 2008). A heterodimer of JUN:FOS binds to an estrogen-responsive G1 element (ERGE) between nucleotides -948 and -925 and is responsible for recruitment of ESR1 and estrogen to this site. OCT1 may facilitate this binding by diplacing a YY1:HDAC1 repressive complex that occupies an adjacent site in unstimulated cells (Albanese et al, 1995; Cicatiello et al, 2004; Shen et al, 2007). Binding of ATF2:JUN heterodimers to a cyclic AMP response element (CRE) located 52 nucleotides upstream of the transcriptional start site may also contribute to estrogen-responsive signaling (Sabbah et al, 1999; Castro-Rivera at al, 2001).
Equation: CCND1 gene [nucleoplasm] => CCND1 [cytosol]
Activators (+): CCND1 gene:H3K4me2 nucleosome:FOXA1:GATA3:ESTG:ESR1 dimer:JUN:ATF2:POUF21:ESTG:ESR1 dimer:JUN:FOS [nucleoplasm] | CCND1 gene:nucleosome:ESR1:ESTG [nucleoplasm] (active unit: ESR1 dimer:ESTG)
Where:
  CCND1 gene:nucleosome:ESR1:ESTG = complex of ESR1 dimer:ESTG, CCND1 gene
References, PMID: 17637753, 7559524, 22704330, 19020303, 10500157, 11410592, 15282324
Leads on, in another pathway, to: Formation of CDK4/6:CCND complexes (in Cyclin D associated events in G1)

Reaction 44: RUNX1 binds ESR1
The RUNX1:CBFB complex binds the estrogen receptor alpha (ESR1). The interaction between RUNX1 and ESR1 is significantly enhanced upon ESR1 activation by estrogens (Stender et al. 2010).
Equation: ESR1 dimer:ESTG + RUNX1:CBFB => RUNX1:CBFB:ESR1:estrogen
Takes place in: nucleoplasm
Where:
  RUNX1:CBFB = complex of RUNX1, CBFB
  RUNX1:CBFB:ESR1:estrogen = complex of ESR1 dimer:ESTG, RUNX1:CBFB
References, PMID: 20547749
Follows, from another pathway: ESR dimerizes (in ESR-mediated signaling); CBFB binds RUNX1 (in Regulation of RUNX1 Expression and Activity)
Leads to: step 45, step 49, step 47

Reaction 45: RUNX1 and ESR1 bind the KCTD6 gene enhancer
RUNX1 and ESR1 cooperatively bind the KCTD6 gene enhancer, which contains both estrogen response elements and RUNX1 response elements (Stender et al. 2010).
Equation: KCTD6 gene + RUNX1:CBFB:ESR1:estrogen => RUNX1:CBFB:ESR1:estrogen:KCTD6 gene
Takes place in: nucleoplasm
Where:
  RUNX1:CBFB:ESR1:estrogen:KCTD6 gene = complex of KCTD6 gene, RUNX1:CBFB:ESR1:estrogen
References, PMID: 20547749
Leads to: step 46

Reaction 46: KCTD6 gene expression is stimulated by RUNX1 and ESR1
RUNX1 and ESR1, which form a complex that binds to the KCTD6 gene enhancer, cooperatively stimulate the expression of the KCTD6 gene (Stender et al. 2010).
Equation: KCTD6 gene [nucleoplasm] => KCTD6 [cytosol]
Activators (+): RUNX1:CBFB:ESR1:estrogen:KCTD6 gene [nucleoplasm] (active unit: RUNX1:CBFB:ESR1:estrogen)
References, PMID: 20547749

Reaction 47: RUNX1 and ESR1 bind the GPAM gene enhancer
RUNX1 and ESR1 cooperatively bind to the enhancer of the GPAM gene, which contains both estrogen response elements and RUNX1 binding sites (Stender et al. 2010).
Equation: GPAM gene + RUNX1:CBFB:ESR1:estrogen => RUNX1:CBFB:ESR1:estrogen:GPAM gene
Takes place in: nucleoplasm
Where:
  RUNX1:CBFB:ESR1:estrogen:GPAM gene = complex of GPAM gene, RUNX1:CBFB:ESR1:estrogen
References, PMID: 20547749

Reaction 48: GPAM gene expression is stimulated by RUNX1 and ESR1
GPAM gene expression is cooperatively stimulated by RUNX1 and ESR1, which form a complex and bind the GPAM gene enhancer (Stender et al. 2010). GPAM encodes a glycerol-3-phosphate acyltransferase whose high expression correlates with better overall survival in breast cancer (Brockmoller et al. 2012).
Equation: GPAM gene [nucleoplasm] => GPAM(1-828) [mitochondrial outer membrane]
Activators (+): RUNX1:CBFB:ESR1:estrogen:GPAM gene [nucleoplasm] (active unit: RUNX1:CBFB:ESR1:estrogen)
References, PMID: 20547749, 22070544

Reaction 49: RUNX1 and ESR1 bind the AXIN1 gene
RUNX1 and ESR1, which are known to form a complex (Stender et al. 2010), cooperatively bind to adjacent Runx binding sites and estrogen response elements, respectively, in the second intron of the AXIN1 gene (Chimge et al. 2016).
Equation: RUNX1:CBFB:ESR1:estrogen + AXIN1 gene => RUNX1:CBFB:ESR1:estrogen:AXIN1 gene
Takes place in: nucleoplasm
Where:
  RUNX1:CBFB:ESR1:estrogen:AXIN1 gene = complex of RUNX1:CBFB:ESR1:estrogen, AXIN1 gene
References, PMID: 20547749, 26916619

Reaction 50: ESR1:ESTG:P-TEFb recruited to paused RNA polymerase II on MYB gene
MYB is frequently expressed in breast cancer and its expression is correlated with ER positive tumors (Guerin et al, 1990; Kauraniemi et al, 2000). MYB expression is estrogen-responsive, but hormone-dependent control is exerted at the level of transcriptional elongation rather than initiation (Frasor et al, 2003; Carroll et al, 2006; Bender et al, 1987; Watson et al, 1988; Drabsch et al, 2007). In the absence of estrogen, RNA polymerase II stalls at a stem-loop poly-T (SL-dT) tract between within intron 1 (Drabsch et al, 2007). Upon estrogen stimulation, a complex containing estrogen, the estrogen receptor and P-TEFb (an elongation factor consisting of Cyclin T and CDK9) is recruited to an ERE near the SL-dT. P-TEFb phosphorylates serine 2 in the RNA polymerase II CTD, allowing the polymerase to continue elongating (Drabsch et al, 2007; Mitra et al, 2012; reviewed in Gonda et al, 2008; Garriga and Grana, 2004). Although EREs have been identified around the SL-dT and have been shown by ChIP to be bound by ESR1, mutation of the EREs does not abrogate estrogen-responsive MYB expression, suggesting that the estrogen receptor either binds to a non-canonical site or it interacts through another transcription factor in this reaction (Drabsch et al, 2007; Mitra et al, 2012)
Equation: MYB gene:hypophosphorylated RNA polymerase II:TFIIF + ESR1:ESTG:P-TEFb => MYB gene:hypophosphorylated RNA polymerase II:TFIIF:ESR1:ESTG:P-TEFb
Takes place in: nucleoplasm
Where:
  MYB gene:hypophosphorylated RNA polymerase II:TFIIF = complex of RNA Polymerase II holoenzyme complex (hypophosphorylated):TFIIF complex, MYB gene
  RNA Polymerase II holoenzyme complex (hypophosphorylated):TFIIF complex = complex of POLR2J, TFIIF, POLR2G, POLR2H, POLR2E, POLR2L, POLR2B, POLR2K, POLR2I, POLR2D, POLR2F, POLR2C, p-S5(CTD)-POLR2A
  TFIIF = complex of GTF2F2, GTF2F1
  p-S5(CTD)-POLR2A: with O-phospho-L-serine at 1843, O-phospho-L-serine at 1850, O-phospho-L-serine at 1857, O-phospho-L-serine at 1864, O-phospho-L-serine at 1871, O-phospho-L-serine at 1878, O-phospho-L-serine at 1892, O-phospho-L-serine at 1899, O-phospho-L-serine at 1906, O-phospho-L-serine at 1913, O-phospho-L-serine at 1920, O-phospho-L-serine at 1927, O-phospho-L-serine at 1934
  ESR1:ESTG:P-TEFb = complex of ESR1 dimer:ESTG, P-TEFb(Cyclin T1:Cdk9) complex
  P-TEFb(Cyclin T1:Cdk9) complex = complex of CCNT1, CDK9
  MYB gene:hypophosphorylated RNA polymerase II:TFIIF:ESR1:ESTG:P-TEFb = complex of RNA Polymerase II holoenzyme complex (hypophosphorylated):TFIIF complex, MYB gene, ESR1:ESTG:P-TEFb
References, PMID: 11034064, 3498214, 3281094, 17690249, 2181374, 17013392, 18476782, 22492511, 12959972, 15276198
Leads to: step 51

Reaction 51: p-TEFb phosphorylates serine 2 in RNA polymerase II CTD
Transcriptional pausing at the SL-dT site in the MYB gene is overcome in response to estrogen by the P-TEFb-mediated phosphorylation of serine 2 in the C-terminal domain of RNA polymerase II (Drabsch et al, 2007; Mitra et al, 2012).
Equation: MYB gene:hypophosphorylated RNA polymerase II:TFIIF:ESR1:ESTG:P-TEFb + 52 ATP => 52 ADP + MYB gene:hyperphosphorylated RNA polymerase II:TFIIF:ESR1:ESTG:P-TEFb
Takes place in: nucleoplasm
Catalysed by: MYB gene:hypophosphorylated RNA polymerase II:TFIIF:ESR1:ESTG:P-TEFb, protein serine/threonine kinase activity (active unit: CDK9) (EC 2.7.11.-)
Where:
  MYB gene:hyperphosphorylated RNA polymerase II:TFIIF:ESR1:ESTG:P-TEFb = complex of MYB gene, RNA Polymerase II holoenzyme complex (hyperphosphorylated):TFIIF complex, ESR1:ESTG:P-TEFb
  RNA Polymerase II holoenzyme complex (hyperphosphorylated):TFIIF complex = complex of p-POLR2, TFIIF
  p-POLR2 = complex of POLR2J, POLR2G, POLR2H, POLR2E, POLR2L, POLR2B, POLR2K, POLR2I, POLR2D, p-S2,S5(CTD)-POLR2A, POLR2F, POLR2C
  p-S2,S5(CTD)-POLR2A: with O-phospho-L-serine at 1843, O-phospho-L-serine at 1847, O-phospho-L-serine at 1850, O-phospho-L-serine at 1857, O-phospho-L-serine at 1861, O-phospho-L-serine at 1864, O-phospho-L-serine at 1868, O-phospho-L-serine at 1871, O-phospho-L-serine at 1875, O-phospho-L-serine at 1878, O-phospho-L-serine at 1882, O-phospho-L-serine at 1889, O-phospho-L-serine at 1892, O-phospho-L-serine at 1896, O-phospho-L-serine at 1899, O-phospho-L-serine at 1906, O-phospho-L-serine at 1910, O-phospho-L-serine at 1913, O-phospho-L-serine at 1917, O-phospho-L-serine at 1920, O-phospho-L-serine at 1924, O-phospho-L-serine at 1927, O-phospho-L-serine at 1931, O-phospho-L-serine at 1934
References, PMID: 17690249, 22492511
Leads to: step 52

Reaction 52: Estrogen-responsive MYB gene expression
MYB is frequently expressed in breast cancer and its expression is correlated with ER positive tumors (Guerin et al, 1990; Kauraniemi et al, 2000). MYB expression is estrogen-responsive, but hormone-dependent control is exerted at the level of transcriptional elongation rather than initiation (Frasor et al, 2003; Carroll et al, 2006; Bender et al, 1987; Watson et al, 1988; Drabsch et al, 2007). In the absence of estrogen, RNA polymerase II stalls at a stem-loop poly-T (SL-dT) tract between within intron 1 (Drabsch et al, 2007). Upon estrogen stimulation, a complex containing estrogen, the estrogen receptor and P-TEFb (an elongation factor consisting of Cyclin T and CDK9) is recruited to an ERE near the SL-dT. P-TEFb phosphorylates serine 2 in the RNA polymerase II CTD, allowing the polymerase to continue elongating (Drabsch et al, 2007; Mitra et al, 2012; reviewed in Gonda et al, 2008; Garriga and Grana, 2004). Although EREs have been identified around the SL-dT and have been shown by ChIP to be bound by ESR1, mutation of the EREs does not abrogate estrogen-responsive MYB expression, suggesting that the estrogen receptor either binds to a non-canonical site or it interacts through another transcription factor in this reaction (Drabsch et al, 2007; Mitra et al, 2012).
Transcriptional induction of MYB is also dependent on KDM4B-dependent H3K9 promoter/enhancer demethylation. KDM4B interacts with ESR1 and is recruited to estrogen-responsive target gene promoters or enhancers in an estrogen-dependent manner (Kawazu et al, 2011; Gaughan et al, 2013). Depletion of KDM4B in T47D and MCF7 breast cancer cell lines abrogates the proliferative response to estrogen, consistent with its role in driving expression of estrogen-dependent cell cycle regulators like MYC and CCND1 (Kawazu et al, 2011; Yang et al, 2010). KDM4B additionally interacts with the transcriptional activator SMARCA4, and depletion of KDM4B compromises the recruitment of RNA polymerase II to the MYB promoter in T47D cells (Kawazu et al, 2011). KDM4B is highly expressed in ER alpha-positive breast cancer and prostate cancer (Gaughan et al, 2013; Coffey et al, 2013). KDM4B may also promote estrogen-responsive signaling by interacting with GATA3 and binding to the enhancers of ESR1and FOXA1 genes (Gaughan et al, 2013). How and when (or whether) KDM4B interacts with P-TEFb has not been examined.
Equation: MYB gene => MYB
Takes place in: nucleoplasm
Activators (+): MYB gene:hyperphosphorylated RNA polymerase II:TFIIF:ESR1:ESTG:P-TEFb (active unit: ESR1:ESTG:P-TEFb)
References, PMID: 23435229, 11034064, 3498214, 3281094, 2181374, 21445275, 12959972, 15276198, 20682797, 17690249, 23723241, 17013392, 18476782, 22492511

Reaction 53: Estrogen-responsive KPNA2 gene transcription
KPNA2 is a member of the karyopherin alpha family that recognized cargo proteins at the nuclear pore to facilitate their nucleocytoplasmic transport (reviewed in Christiansen and Dyrskjot, 2013). KPNA2 is highly expressed in many cancers and has been shown to be stimulated by estrogen (Tan et al, 2014). KPNA2 expression is negatively regulated by direct binding of mIR-26A and mIR-26B to the 3'UTR (Tan et al, 2014).
Equation: KPNA2 gene [nucleoplasm] => KPNA2 mRNA [cytosol]
Activators (+): ESTG [nucleoplasm]
References, PMID: 24735615, 23268335
Leads to: step 54

Reaction 54: miR-26A and B bind to the 3'UTR of the KPNA2 mRNA
Translation of KPNA2 mRNA is negatively regulated by mIR-26A and B, which bind directly to the 3'UTR. mIR-26A and B are both downregulated in the presence of estrogen in a manner that depends on estrogen-stimulated MYC gene expression. Of the nine identified estrogen-responsive, mIR-26 regulated genes, GREB1, CHD1 and KPNA2 are the only three that contribute to the proliferative response to estrogen (Tan et al, 2014). KPNA2 expression has also been demonstrated to be regulated by mIR-26 binding in ovarian cancer (Lin et al 2015).
Equation: miR-26 RISC + KPNA2 mRNA => KPNA2 mRNA:mIR-26 RISC
Takes place in: cytosol
Where:
  miR-26 RISC = any of miR-26A RISC, miR-26B RISC
  miR-26A RISC = any of miR-26A Endonucleolytic RISC, miR-26A Nonendonucleolytic RISC
  miR-26A Endonucleolytic RISC = complex of TNRC6 (GW182), MOV10, miR-26A Endonucleolytic Minimal RISC
  TNRC6 (GW182) = any of TNRC6A, TNRC6B, TNRC6C
  miR-26A Endonucleolytic Minimal RISC = complex of AGO2, miR-26A
  miR-26A = any of MIR26A1, MIR26A2
  miR-26A Nonendonucleolytic RISC = complex of TNRC6 (GW182), MOV10, miR-26A Nonendonucleolytic Minimal RISC
  miR-26A Nonendonucleolytic Minimal RISC = complex of miR-26A, Nonendonucleolytic Argonaute
  Nonendonucleolytic Argonaute = any of AGO1, AGO3, AGO4
  miR-26B RISC = any of miR-26B Endonucleolytic RISC, miR-26B Nonendonucleolytic RISC
  miR-26B Endonucleolytic RISC = complex of TNRC6 (GW182), MOV10, miR-26B Endonucleolytic Minimal RISC
  miR-26B Endonucleolytic Minimal RISC = complex of AGO2, miR-26B (MIR26B)
  miR-26B Nonendonucleolytic RISC = complex of miR-26B Nonendonucleolytic Minimal RISC, TNRC6 (GW182), MOV10
  miR-26B Nonendonucleolytic Minimal RISC = complex of miR-26B (MIR26B), Nonendonucleolytic Argonaute
  KPNA2 mRNA:mIR-26 RISC = complex of miR-26 RISC, KPNA2 mRNA
References, PMID: 26204489, 24735615

Reaction 55: ESR1:ESTG binds CXXC5 gene
ESR1 binds to an ERE at -242 in the promoter of the CXXC5 gene and promotes transcription in an estrogen-dependent fashion. CXXC5 is a member of the zinc finger CXXC family of transcription factors and plays roles in cellular proliferation and differentiation (Nott et al, 2009; Yaşar et al, 2016).
Equation: ESR1 dimer:ESTG + CXXC5 gene => CXXC5 gene:ESR1:ESTG
Takes place in: nucleoplasm
Where:
  CXXC5 gene:ESR1:ESTG = complex of ESR1 dimer:ESTG, CXXC5 gene
References, PMID: 19321454, 27886276
Follows, from another pathway: ESR dimerizes (in ESR-mediated signaling)
Leads to: step 56

Reaction 56: Estrogen-responsive CXXC5 gene expresion
CXXC5 expression is estrogen-responsive and depends on the interaction of ligand-bound ESR1 with an ERE at -242 of the promoter (Nott et al, 2009; Yaşar et al, 2016). CXXC5 is a transcription factor that plays roles in cellular proliferation and differentiation (Andersson et al, 2009; Kim et al, 2010; Aras et al, 2013; Li et al, 2014; Kim et al, 2016; Kim et al, 2015; Lee et al, 2015; Wang et al, 2013)
KANK1 is an additional positive regulator of CXX5 expression. KANK1 is a regulator of cytoskeleton rearrangements that has been identified as a putative tumor suppressor gene that promotes CXXC5-dependent apoptosis (Wang et al, 2006; Kakinuma et al, 2008; Roy et al, 2009; Li et al, 2011; Cui et al, 2017). KANK1 mutations have been identified in renal cell carinomas, malignant peripheral nerve sheath tumors (MPNST), and cancers of the prostate, pancreas, uterus and stomach (Sarkar et al, 2002; Medves et al, 2010; Cui et al, 2017). Re-expression of KANK1 in depleted MPNST cell lines and mouse xenograph models decreases cell growth rates, increases CXXC5 protein levels and increases CXXC5-mediated apoptosis (Cui et al, 2017).
Equation: CXXC5 gene => CXXC5
Takes place in: nucleoplasm
Activators (+): KANK1 | CXXC5 gene:ESR1:ESTG
References, PMID: 20220130, 26056233, 27886276, 19321454, 25433557, 19001364, 23303788, 26462610, 25633194, 23906331

Reaction 57: ESR1 binds the AXIN1 gene
Estrogen receptor alpha (ESR1) binds to estrogen response elements in the second intron of the AXIN1 gene (Chimge et al. 2016).
Equation: ESR1 dimer:ESTG + AXIN1 gene => ESR1:estrogen:AXIN1 gene
Takes place in: nucleoplasm
Where:
  ESR1:estrogen:AXIN1 gene = complex of ESR1 dimer:ESTG, AXIN1 gene
References, PMID: 26916619
Follows, from another pathway: ESR dimerizes (in ESR-mediated signaling)
Leads to: step 58

Reaction 58: AXIN1 gene expression is inhibited by ESR1 and stimulated by RUNX1
Transciption of the AXIN1 gene, which encodes a component of the beta-catenin (CTNNB1) destruction complex, is inhibited by binding of the activated estrogen receptor alpha (ESR1) to estrogen response elements in the second intron of AXIN1 (Chimge et al. 2016).
The AXIN1 gene expression is stimulated by cooperative binding of RUNX1 and estrogen receptor alpha (ESR1) to adjacent RUNX1 binding sites and estrogen response elements in the second intron of AXIN1 (Chimge et al. 2016).
Equation: AXIN1 gene [nucleoplasm] => AXIN1 [cytosol]
Activators (+): RUNX1:CBFB:ESR1:estrogen:AXIN1 gene [nucleoplasm] (active unit: RUNX1:CBFB)
Negative regulators: ESR1:estrogen:AXIN1 gene [nucleoplasm] (active unit: ESR1 dimer:ESTG)
References, PMID: 26916619

Reaction 59: ESR1:ESTG, JUND:FOSB and Cohesin Complex bind distal enhancer elements in MYC gene promoter
MYC gene expression is estrogen-responsive and expression of MYC and CCND1 contribute to the proliferative response stimulated by estrogen treatment (Dubnik et al, 1987; Dubnik et al, 1988; Dubnik and Shu, 1992; Prall et al, 1998). Estrogen-responsive MYC expression appears to depend at least in part on a distal enhancer element 67 kb from the transcriptional start site that contains a half ERE and an AP-1 site (Denardo et al, 2005; Carroll et al, 2006; Wang et al, 2011). Upon estrogen stimulation, these sites are occupied by ESR1 and a JUND:FOSB heterodimer, respectively (Wang et al, 2011). Estrogen-responsive MYC expression also depends on the cohesin complex, as depletion of the RAD21 cohesin subunit abrogates expression (Stedman et al, 2008; Schmidt et al, 2010; McEwan et al, 2011; Antony et al, 2015). Genome-wide studies have shown that RAD21 and ESR1 binding sites overlap in a fraction of estrogen-responsive genes, including MYC (Schmidt et al, 2010). Cohesin may contribute to target gene expression by promoting chromatin looping structures between distal enhancers and the target gene promoters or through other mechanisms that remain to be elucidated (Li et al, 2012; Antony et al, 2015; reviewed Rhodes et al, 2011; Losada, 2014). Overexpression of histone isoform HIST1H2AC in breast cancer has been shown to contribute to MYC gene expression by promoting the formation of activating chromatin loops and facilitating the recruitment of ESR1, EP300 and RNA polymerase II (Su et al, 2014).
Equation: Cohesin Complex + ESR1 dimer:ESTG + MYC gene + FOSB:JUND => MYC gene:ESR1:ESTG:JUND:FOSB:Cohesin Complex
Takes place in: nucleoplasm
Where:
  Cohesin Complex = complex of SMC1A, SMC3, STAG1, STAG2, RAD21
  FOSB:JUND = complex of JUND, FOSB
  MYC gene:ESR1:ESTG:JUND:FOSB:Cohesin Complex = complex of Cohesin Complex, ESR1 dimer:ESTG, MYC gene, FOSB:JUND
References, PMID: 3677090, 22265404, 21940756, 25542856, 1630819, 18219272, 20219941, 15514030, 21835891, 9671459, 24854081, 17013392, 3045126, 23145106
Follows, from another pathway: ESR dimerizes (in ESR-mediated signaling)
Leads to: step 60

Reaction 60: Estrogen-responsive MYC gene expression
MYC gene expression is estrogen-responsive and expression of MYC and CCND1 contribute to the proliferative response stimulated by estrogen treatment (Dubnik et al, 1987; Dubnik et al, 1988; Dubnik and Shu, 1992; Prall et al, 1998). Estrogen-responsive MYC expression appears to depend at least in part on a distal enhancer element 67 kb from the transcriptional start site that contains a half ERE and an AP-1 site (Denardo et al, 2005; Carroll et al, 2006; Wang et al, 2011). Upon estrogen stimulation, these sites are occupied by ESR1 and a JUND:FOSB heterodimer, respectively (Wang et al, 2011). Estrogen-responsive MYC expression also depends on the cohesin complex, as depletion of the RAD21 cohesin subunit abrogates expression (Stedman et al, 2008; Schmidt et al, 2010; McEwan et al, 2011; Antony et al, 2015). Genome-wide studies have shown that RAD21 and ESR1 binding sites overlap in a fraction of estrogen-responsive genes, including MYC (Schmidt et al, 2010). Cohesin may contribute to target gene expression by promoting chromatin looping structures between distal enhancers and the target gene promoters or through other mechanisms that remain to be elucidated (Li et al, 2012; Antony et al, 2015; reviewed Rhodes et al, 2011; Losada, 2014). Overexpression of histone isoform HIST1H2AC in breast cancer has been shown to contribute to MYC gene expression by promoting the formation of activating chromatin loops and facilitating the recruitment of ESR1, EP300 and RNA polymerase II (Su et al, 2014).
Equation: MYC gene => MYC
Takes place in: nucleoplasm
Activators (+): MYC gene:ESR1:ESTG:JUND:FOSB:Cohesin Complex (active unit: ESR1 dimer:ESTG, FOSB:JUND) | MYC gene:nucleoplasm:ESR1:ESTG (active unit: ESR1 dimer:ESTG) | MYC gene:HIST1H2AC nucleosome:ESR1:ESTG:EP300:NCOA3
Where:
  MYC gene:nucleoplasm:ESR1:ESTG = complex of Nucleosome (Deacetylated), ESR1 dimer:ESTG, MYC gene
  Nucleosome (Deacetylated) = complex of 2 HIST1H4 (H4C1), 2 Histone H2B, 2 Histone H2A, 2 Histone H3
  Histone H3 = any of HIST1H3A (H3C1), HIST2H3A (H3C15), H3F3A (H3-3A)
  MYC gene:HIST1H2AC nucleosome:ESR1:ESTG:EP300:NCOA3 = complex of NCOA3, ESR1 dimer:ESTG, MYC gene, HIST1H2AC nucleosome, EP300
  HIST1H2AC nucleosome = complex of 2 HIST1H4 (H4C1), 2 Histone H2B, 2 HIST1H2AC (H2AC6), 2 Histone H3
References, PMID: 3677090, 22265404, 21940756, 25542856, 1630819, 18219272, 20219941, 15514030, 21835891, 24371278, 9671459, 24854081, 17013392, 3045126, 23145106

Reaction 61: Estrogen-responsive CHD1 gene transcription
CHD1 is an ATP-dependent chromatin remodelling factor that is a component of the SAGA complex (Sims et al, 2007; reviewed in Marfella and Imbalzano, 2007). CHD1 expression has been shown to be responsive to estrogen stimulation, and negatively regulated by direct binding of mIR-26A and mIR-26B to the 3' UTR. MYC- and estrogen-dependent down-regulation of mIR-26 expression abrogates the repressive effect on CHD1 expression and promotes the estrogen-responsive proliferative effect (Tan et al, 2014).
Equation: CHD1 gene [nucleoplasm] => CHD1 mRNA [cytosol]
Activators (+): ESTG [nucleoplasm]
References, PMID: 24735615, 17350655, 18042460
Leads to: step 62

Reaction 62: miR-26A and B bind to the 3'UTR of the CHD11 mRNA
Translation of CHD1 mRNA is negatively regulated by mIR-26A and B, which bind directly to the 3'UTR. mIR-26A and B are both downregulated in the presence of estrogen in a manner that depends on estrogen-stimulated MYC gene expression. Of the nine identified estrogen-responsive, mIR-26 regulated genes, GREB1, CHD1 and KPNA2 are the only three that contribute to the proliferative response to estrogen (Tan et al, 2014).
Equation: CHD1 mRNA + miR-26 RISC => CHD1 mRNA:mIR-26 RISC
Takes place in: cytosol
Where:
  CHD1 mRNA:mIR-26 RISC = complex of CHD1 mRNA, miR-26 RISC
References, PMID: 24735615

Reaction 63: ESR1:ESTG bind the EBAG9 5' region
EBAG9 is an estrogen-responsive gene with an ill-characterized role in tumorigenesis and is overexpressed in a number of cancers (Jóźwicki et al, 2015; Xu et al, 2014; Giagnis et al, 2013). EBAG9 has been implicated in glycan maturation at the Golgi, and may also play roles in immune response and apoptosis during tumor growth (Wolf et al, 2010; Miyazaki et al, 2014; Tanaka et al, 2014; Mayeama et al, 2011). Estrogen-dependent transcription is mediated by an ERE in the 5'-flanking region which has been shown to bind ESR1 by electrophoretic mobility shift assay (Ikeda et al, 2000).
Equation: ESR1 dimer:ESTG + EBAG9 gene => EBAG9 gene:ESR1:ESTG
Takes place in: nucleoplasm
Where:
  EBAG9 gene:ESR1:ESTG = complex of ESR1 dimer:ESTG, EBAG9 gene
References, PMID: 25674852, 25296600, 21573489, 20570965, 24167369, 25365482, 24885040
Follows, from another pathway: ESR dimerizes (in ESR-mediated signaling)
Leads to: step 64

Reaction 64: Estrogen-responsive EBAG9 gene expression
EBAG9, also known as RCAS1, is an estrogen-responsive gene with an ERE in the 5' flanking region. This element is bound by estrogen and ESR1 to stimulate transcription, as assessed by electrophoretic mobility shift and luciferase assay (Ikeda et al, 2000). EBAG9 may play a role in immune response during tumorigenesis, and expression of EBAG9 is often upregulated in malignant tumors (Jóźwicki et al, 2015; Miyazaki et al, 2014; Xu et al, 2014; Tanaka et al, 2014; Wolf et al, 2010; Maeyama et al, 2011)
Equation: EBAG9 gene [nucleoplasm] => EBAG9 [Golgi membrane]
Activators (+): EBAG9 gene:ESR1:ESTG [nucleoplasm] (active unit: ESR1 dimer:ESTG)
References, PMID: 25674852, 25296600, 21573489, 20570965, 25365482, 24885040, 10873660

Reaction 65: Progesterone stimulation promotes PGR:P4 binding to ESR1:ESTG
In addition to being a target of estrogen-dependent transcription, the progesterone receptor (PGR) interacts directly with ER alpha after stimulation with progesterone and modulates ESR1:ESTG binding (Ballare et al, 2003; Mohammed et al, 2015). Progesterone stimulation under estrogen-rich conditions promotes the release of PGR from the chaperone complex to facilitate interaction with ESR1 (Mohammed et al, 2015; reviewed in ).
Equation: ESR1 dimer:ESTG + HSP90:ATP:PTGES3:FKBP52:PGR:P4 => ADP + FKBP4(2-459) + Pi + HSP90:HSP90 + ESR1:ER:PGR:P4 + 2 PTGES3
Takes place in: nucleoplasm
Catalysed by: HSP90:ATP:PTGES3:FKBP52:PGR:P4, ATP hydrolysis activity (active unit: HSP90:HSP90) (EC 3.6.1.3)
Where:
  HSP90:ATP:PTGES3:FKBP52:PGR:P4 = complex of FKBP4(2-459), ATP, HSP90:HSP90, 2 PTGES3, PGR:P4
  HSP90:HSP90 = any of HSP90, HSP90 homodimer
  HSP90 = complex of 2 HSP90AA1(2-732)
  HSP90 homodimer = complex of 2 HSP90AB1(2-724)
  PGR:P4 = complex of P4, PGR
  P4 = progesterone
  ESR1:ER:PGR:P4 = complex of ESR1 dimer:ESTG, PGR:P4
References, PMID: 19274700, 12612073, 26153859
Leads to: step 66

Reaction 66: ESR1:ESTG:PGR:P4 bind pioneer factors and coactivators
Rapid immunoprecipitation by mass spectrometry of endogenous proteins (RIME) analysis shows that in addition to interacting with PGR after progesterone stimulation, ESR1 also interacts with known co-activators NRIP, GATA3 and TLE3 (Mohammed et al, 2013; Mohammed et al, 2015). Progesterone treatment of breast cancer cell lines under estrogen-rich conditions promotes a redistribution of ER alpha binding to PGR binding sites. This redistribution coincides with co-occupancy of FOXA1 and EP300 at the novel binding sites as well as with the H3K27Ac mark, suggesting that the binding events are functional (Clarke et al, 2012; Mohammed et al, 2015).
Equation: FOXA1 + TLE3 + NRIP1 + GATA3 + ESR1:ER:PGR:P4 => ESR1:ESTG:PGR:P4:FOXA1:GATA3:TLE3:NRIP:EP300
Takes place in: nucleoplasm
Where:
  ESR1:ESTG:PGR:P4:FOXA1:GATA3:TLE3:NRIP:EP300 = complex of FOXA1, TLE3, NRIP1, GATA3, EP300, ESR1:ER:PGR:P4
References, PMID: 22545144, 23403292, 26153859

Members (121): AGO1, AGO2, AGO3, AGO4, ATF2, AXIN1, BCL2, CARM1, CBFB, CCND1, CCNT1, CDK9, CHD1, CITED1, CREBBP, CTSD, CXCL12, CXXC5, DDX5, EBAG9, EP300, ERBB4, ESR1, FKBP4, FOS, FOSB, FOXA1, GATA3, GPAM, GREB1, GTF2A1, GTF2A2, GTF2F1, GTF2F2, H2AB1, H2AC14, H2AC18, H2AC20, H2AC4, H2AC6, H2AC7, H2AJ, H2AX, H2AZ2, H2BC1, H2BC11, H2BC12, H2BC12L, H2BC13, H2BC14, H2BC15, H2BC17, H2BC21, H2BC26, H2BC3, H2BC4, H2BC5, H2BC9, H3-3A, H3C1, H3C15, H4C1, HDAC1, HSP90AA1, HSP90AB1, JUN, JUND, KANK1, KAT2B, KAT5, KCTD6, KDM1A, KDM4B, KPNA2, MED1, MIR26A1, MIR26A2, MIR26B, MOV10, MYB, MYC, NCOA1, NCOA2, NCOA3, NR5A2, NRIP1, PGR, POLR2A, POLR2B, POLR2C, POLR2D, POLR2E, POLR2F, POLR2G, POLR2H, POLR2I, POLR2J, POLR2K, POLR2L, POU2F1, PRMT1, PTGES3, RAD21, RUNX1, SMC1A, SMC3, SP1, STAG1, STAG2, TBP, TFF1, TFF3, TGFA, TLE3, TNRC6A, TNRC6B, TNRC6C, USF1, USF2, YY1, ZNF217